TWNK (chromosome 10 open reading frame 2)
Signalling relations curated in SPIKE. Organism: Homo sapiens.

Interacts with: AKTIP (IP) [PMID 16169070]; SUMO2 (Y2H) [PMID 16169070, 17145710]; SMAD9 (Y2H) [PMID 15231748]